# 3-Hydroxyhexobarbital
KEGG compound C03068

Properties
  Formula: C12H16N2O4
  Exact mass: 252.111
  Mol weight: 252.2664

Cross-references
  PubChem: 5968
  ChEBI: 1543
  NIKKAJI: J854.976A
